Relations of Homo sapiens OCA2 in Comparative Toxicogenomics Database, through Pathway Commons

OCA2 is affected by Arsenic [PMID 25304211]; FR900359 [PMID 37730182]; aflatoxin B1 [PMID 22100608, 30157460, 31555880]; aldehyde [PMID 25014914]; aristolochic acid A [PMID 33212167]; benzo[a]pyrene [PMID 21871943, 27901495, 31555880, 32234424]; bisphenol A [PMID 31601247]; butanal [PMID 26079696]; cadmium dichloride [PMID 21457566]; fulvestrant [PMID 31601247]; iron dichloride [PMID 35984750]; nickel atom [PMID 24768652]; niclosamide [PMID 36318118]; pentanal [PMID 26079696]; propanal [PMID 26079696]; silicon dioxide [PMID 25895662]; valproic acid [PMID 23179753, 25979313, 27188386, 28001369, 29154799].